Reaction: NH3 + 2-Oxohexanoate + NADH <-> NAD+ + H2O + L-Norleucine (SABIO-RK)

Lysinibacillus sphaericus: phenylalanine dehydrogenase (EC 1.4.1.20).
  NH3 + 2-Oxohexanoate + NADH => NAD+ + H2O + L-Norleucine; rate law Michaelis-Menten; pH 8.6, 25 °C; concentration(NH3) 0.4 M, kcat/Km(2-Oxohexanoate) 3900 M^-1 s^-1, concentration(NADH) 0.0001 M, Km(2-Oxohexanoate) 0.013 ± 0.0007 M, kcat 51 ± 1.3 s^-1